Pathway figure: Protective mechanism of dapagliflozin in sepsis-induced cardiomyopathy: The SIC model was established by animal experiments
Paper: Integrated Omics Insights into Dapagliflozin Effects in Sepsis-Induced Cardiomyopathy. Weiwei Lai, et al. Biomolecules. 2025 Feb;15(2). PMC11853349, F7
Candidate Homo sapiens genes, from OCR of the figure and alias matching: STAT3, RAC2, PRDM10

Caption: Schematic diagram of the protective mechanism of dapagliflozin in sepsis-induced cardiomyopathy: The SIC model was established by animal experiments. After one week of pretreatment with dapagliflozin (10 mg/kg), mice underwent CLP surgery to induce SIC, and cardiac function, pathological changes, and overall mechanism changes were evaluated 24 h after surgery. Treatment with dapagliflozin significantly improved cardiac function, reduced levels of myocardial injury markers, and attenuated histopathological damage in SIC mice. Mechanistically, dapagliflozin enhances autophagy, reduces oxidative stress and inflammatory response, and restores the balance of energy metabolism by regulating key genes (such as Prdm10, Rac2, Myc, Stat3, Mapk3) and activating the AMPK signaling pathway. Overall, dapagliflozin exerted cardioprotective effects through multiple regulations, ultimately improving myocardial function and reducing tissue damage in SIC mice
